Category: Kidney cancer cells (part 2 of 2)
Organism: Homo sapiens
Source: Vesiclepedia, tissue

Members (5207):
1. MLF2, MLKL, MLLT11, MLPH, MMAA, MMAB, MME, MMGT1, MMP1, MMP11, MMP13, MMP14, MMP15, MMP19, MMP2, MMP28, MMP7, MMS19, MNDA, MOB1A, MOB3A, MOCS2, MOGS, MON2, MORC3, MOV10, MOXD1, MPC2, MPHOSPH10, MPHOSPH6, MPI, MPP1, MPP7, MPRIP, MPST, MPV17, MPZ, MPZL2, MRAS, MRC2, MRE11, MREG, MRGPRF, MRI1, MROH1, MROH2B, MRPL1, MRPL10, MRPL11, MRPL12
2. MRPL14, MRPL15, MRPL17, MRPL18, MRPL19, MRPL2, MRPL20, MRPL21, MRPL22, MRPL23, MRPL27, MRPL30, MRPL37, MRPL39, MRPL4, MRPL41, MRPL43, MRPL44, MRPL45, MRPL46, MRPL48, MRPL49, MRPL50, MRPL53, MRPL57, MRPL58, MRPL9, MRPS11, MRPS14, MRPS15, MRPS16, MRPS17, MRPS18B, MRPS2, MRPS21, MRPS22, MRPS23, MRPS24, MRPS26, MRPS27, MRPS28, MRPS30, MRPS33, MRPS35, MRPS5, MRPS6, MRPS7, MRPS9, MRRF, MSH2
3. MSH3, MSLN, MSMO1, MSMP, MSN, MST1R, MT-ATP6, MT-CO2, MT-CYB, MT-ND1, MT-ND4, MT-ND5, MTA1, MTA2, MTCH2, MTDH, MTHFD1, MTHFD1L, MTHFD2, MTHFR, MTHFS, MTM1, MTMR8, MTOR, MTPN, MTREX, MTX1, MTX2, MUC1, MUC13, MUC16, MUC4, MUC5B, MVB12A, MVB12B, MVD, MVP, MX1, MX2, MXRA5, MXRA7, MXRA8, MYBBP1A, MYCBP2, MYDGF, MYG1, MYH10, MYH11, MYH14, MYH9
4. MYL10, MYL12A, MYL2, MYL3, MYL6, MYL6B, MYL9, MYO10, MYO15B, MYO18A, MYO1A, MYO1B, MYO1C, MYO1D, MYO1F, MYO1G, MYO5A, MYO5B, MYO5C, MYO6, MYO9B, MYOCD, MYOF, MYOM1, MYORG, MYOZ2, MYZAP, MZB1, MZT2A, NAA10, NAA15, NAA16, NAA25, NAA38, NAA40, NAA50, NAA60, NAALADL1, NACA, NADK, NADK2, NADSYN1, NAE1, NAGA, NAGK, NAGLU, NAMPT, NANP, NANS, NAP1L1
5. NAP1L4, NAPA, NAPEPLD, NAPG, NAPRT, NARS1, NAT10, NAT2, NAXD, NAXE, NBEA, NBEAL2, NBPF3, NCAM1, NCAM2, NCAPD3, NCAPG, NCAPH, NCBP2, NCCRP1, NCDN, NCEH1, NCF1, NCK1, NCK2, NCKAP1, NCKAP1L, NCL, NCLN, NCOA4, NCOA5, NCR3LG1, NCS1, NDFIP2, NDNF, NDRG1, NDRG2, NDRG3, NDRG4, NDUFA11, NDUFA12, NDUFA13, NDUFA2, NDUFA4, NDUFA5, NDUFA6, NDUFA8, NDUFA9, NDUFAB1, NDUFAF4
6. NDUFB1, NDUFB10, NDUFB11, NDUFB3, NDUFB4, NDUFB5, NDUFB6, NDUFB7, NDUFB8, NDUFB9, NDUFC2, NDUFS1, NDUFS2, NDUFS3, NDUFS4, NDUFS5, NDUFS6, NDUFS7, NDUFV1, NDUFV2, NEB, NECAP2, NECTIN1, NECTIN2, NECTIN3, NECTIN4, NEDD1, NEDD4, NEDD8, NEFL, NEGR1, NEK9, NELFB, NELFCD, NELL2, NENF, NEO1, NES, NEU1, NEU3, NEXN, NF1, NF2, NFYC, NGDN, NGFR, NGLY1, NHERF1, NHERF2, NHLRC2
7. NHLRC3, NHP2, NHSL1, NHSL3, NIBAN1, NIBAN2, NID1, NID2, NIF3L1, NIFK, NINJ1, NINJ2, NIP7, NIPSNAP1, NIPSNAP2, NIPSNAP3A, NIT1, NKD1, NLE1, NLGN1, NLGN4X, NLRP1, NLRP2, NMD3, NME2, NME2P1, NME3, NME4, NMES1, NMRAL1, NMT2, NMU, NNMT, NOB1, NOC3L, NOC4L, NOL11, NOL3, NOL6, NOLC1, NOM1, NOMO1, NOMO3, NONO, NOP10, NOP16, NOP2, NOP56, NOP58, NOSIP
8. NOTCH1, NOTCH2, NOTCH3, NOTUM, NPC1, NPC2, NPDC1, NPEPPS, NPLOC4, NPM1, NPM3, NPNT, NPR1, NPR2, NPR3, NPTX1, NPTX2, NPW, NPY1R, NQO1, NQO2, NR2C2AP, NR3C1, NRAC, NRAS, NRBP1, NRDC, NRN1, NRP1, NRP2, NRSN2, NSDHL, NSF, NSFL1C, NSMCE2, NSUN2, NSUN5, NT5C, NT5C2, NT5C3A, NT5DC1, NT5DC3, NT5E, NTMT1, NTN1, NTN4, NTPCR, NTS, NTSR1, NUBP2
9. NUCB1, NUCB2, NUDC, NUDCD2, NUDT1, NUDT12, NUDT16, NUDT16L1, NUDT2, NUDT21, NUDT3, NUDT4, NUDT5, NUDT9, NUP107, NUP133, NUP153, NUP155, NUP160, NUP188, NUP205, NUP210, NUP210L, NUP214, NUP35, NUP43, NUP54, NUP62, NUP85, NUP88, NUP93, NUTF2, NXN, OAF, OARD1, OAS2, OAS3, OAT, OCA2, OCC1, OCIAD1, OCIAD2, OCLN, OGA, OGFOD1, OGT, OLA1, OLFM1, OLFM2, OLFM4
10. OLFML2B, OLFML3, OLR1, OPA1, OPA3, OPLAH, OPTN, OR10A5, OR2K2, OR2T6, OR3A3, OR51F2, OR52B4, OR5B3, OR5P3, OR5V1, ORAI1, ORMDL1, ORMDL3, OSBP, OSBPL11, OSBPL8, OSBPL9, OSCP1, OSGEP, OSM, OSMR, OSTC, OSTM1, OTOF, OTUB1, OTUB2, OTUD6B, OTULIN, OVCA2, OXCT1, OXSR1, OXTR, P2RY2, P2RY4, P3H1, P3H2, P4HA1, P4HA2, P4HB, PA2G4, PAAF1, PABPC1, PABPC3, PABPC4
11. PABPN1, PACC1, PACSIN1, PACSIN2, PACSIN3, PADI2, PADI3, PAF1, PAFAH1B1, PAFAH1B2, PAFAH2, PAG1, PAH, PAICS, PAIP1, PAK1, PAK2, PAK4, PALD1, PALLD, PALM, PALS2, PAM, PAM16, PANK4, PANX1, PAPLN, PAPOLB, PAPPA, PAPSS1, PAPSS2, PARK7, PARP1, PARP14, PARP4, PARP9, PARVA, PARVB, PARVG, PATJ, PATL1, PAXX, PBDC1, PBK, PBLD, PBOV1, PBX4, PBXIP1, PC, PCBD1
12. PCBP1, PCBP2, PCBP3, PCDH12, PCDH18, PCDHB16, PCDHGC3, PCID2, PCK2, PCM1, PCMT1, PCNP, PCNX3, PCOLCE, PCOLCE2, PCSK1, PCSK1N, PCSK2, PCSK5, PCSK6, PCSK9, PCTP, PCYOX1, PCYOX1L, PCYT2, PDCD10, PDCD2L, PDCD5, PDCD6IP, PDCD7, PDCL3, PDE1A, PDE1C, PDE3B, PDE6D, PDE8B, PDGFC, PDGFRA, PDGFRL, PDHA1, PDHB, PDIA3, PDIA4, PDIA5, PDK3, PDLIM1, PDLIM2, PDLIM4, PDLIM5, PDLIM7
13. PDP1, PDRG1, PDS5B, PDXK, PDZD11, PDZD2, PDZK1, PDZK1IP1, PEA15, PEBP1, PECAM1, PEF1, PEG10, PELI1, PELI2, PELO, PELP1, PES1, PEX11B, PEX14, PEX16, PFAS, PFDN1, PFDN2, PFDN4, PFDN5, PFDN6, PFKFB2, PFKFB3, PFKL, PFKM, PFKP, PFN1, PFN2, PGAM1, PGAM4, PGAM5, PGAP6, PGBD5, PGK1, PGK2, PGLS, PGLYRP3, PGM1, PGM2, PGM2L1, PGM3, PGP, PGPEP1, PGRMC1
14. PGRMC2, PHB1, PHB2, PHF10, PHF14, PHF5A, PHF6, PHGDH, PHKA1, PHKB, PHLDA1, PHLDA2, PHLDA3, PHPT1, PHYHIPL, PI15, PI4K2A, PI4KA, PICALM, PIEZO1, PIGK, PIGP, PIGS, PIGU, PIK3AP1, PIK3R1, PIK3R2, PIK3R3, PIK3R4, PIN1, PIN4, PIP4K2A, PIP4K2B, PIP4P1, PIP4P2, PIP5K1A, PIP5K1B, PIP5K1C, PIPOX, PIPSL, PIR, PITPNA, PITPNB, PITRM1, PKLR, PKM, PKN1, PKN2, PKP1, PKP2
15. PKP3, PKP4, PLA2G2A, PLA2G2D, PLA2G4A, PLAA, PLAAT3, PLAC8, PLAT, PLAU, PLAUR, PLBD1, PLBD2, PLCB1, PLCB3, PLCB4, PLCD1, PLCD3, PLCG1, PLCG2, PLCL1, PLD1, PLD2, PLD3, PLD5, PLEC, PLEK, PLEK2, PLEKHA4, PLEKHA5, PLEKHB2, PLEKHF1, PLEKHF2, PLEKHO2, PLEKHS1, PLG, PLGRKT, PLIN2, PLIN3, PLK1, PLOD1, PLOD2, PLOD3, PLP2, PLPBP, PLPP1, PLPP3, PLRG1, PLS1, PLS3
16. PLSCR1, PLSCR3, PLSCR4, PLTP, PLXNA1, PLXNA2, PLXNA4, PLXNB1, PLXNB2, PLXNB3, PLXNC1, PLXND1, PM20D2, PMEL, PML, PMM2, PMPCA, PMPCB, PMVK, PNN, PNO1, PNP, PNPO, PNPT1, PNRC1, PODXL, PODXL2, POFUT1, POGLUT1, POGLUT3, POLD1, POLD2, POLDIP2, POLE, POLE3, POLE4, POLR1A, POLR1B, POLR1C, POLR1D, POLR2A, POLR2B, POLR2C, POLR2E, POLR2H, POLR2J, POLR2L, POLR3A, POLR3B, POLR3C
17. PON2, POP1, POP7, POR, POSTN, POTEE, PPA1, PPA2, PPAN, PPARG, PPAT, PPCS, PPFIA1, PPFIBP1, PPFIBP2, PPIA, PPIB, PPIC, PPID, PPIE, PPIF, PPIH, PPIL1, PPIL2, PPIL3, PPIL4, PPIP5K1, PPL, PPM1B, PPM1F, PPM1G, PPME1, PPOX, PPP1CA, PPP1CB, PPP1CC, PPP1R12A, PPP1R13L, PPP1R14A, PPP1R14B, PPP1R16B, PPP1R18, PPP1R1B, PPP1R2B, PPP1R8, PPP2CA, PPP2CB, PPP2R1A, PPP2R1B, PPP2R2A
18. PPP2R5A, PPP2R5C, PPP2R5D, PPP2R5E, PPP3CA, PPP3R1, PPP4C, PPP4R2, PPP6C, PPP6R1, PPT1, PRAF2, PRC1, PRDX1, PRDX2, PRDX3, PRDX4, PRDX5, PRDX6, PREB, PREP, PREX1, PREX2, PRF1, PRG2, PRG4, PRICKLE2, PRIM1, PRIM2, PRKAA1, PRKACA, PRKACB, PRKACG, PRKAG1, PRKAR1A, PRKAR2A, PRKAR2B, PRKCA, PRKCB, PRKCI, PRKD3, PRKDC, PRKG1, PRKRA, PRMT1, PRMT3, PRMT5, PRNP, PROCR, PROM1
19. PROM2, PROSER2, PRPF19, PRPF3, PRPF31, PRPF38A, PRPF4, PRPF40A, PRPF6, PRPF8, PRPS1, PRPS2, PRPSAP1, PRPSAP2, PRR12, PRR7, PRRC1, PRSS21, PRSS23, PRSS3, PRSS8, PRTFDC1, PRTN3, PRXL2A, PRXL2B, PSAP, PSAT1, PSCA, PSEN1, PSENEN, PSG9, PSIP1, PSMA1, PSMA2, PSMA3, PSMA4, PSMA6, PSMA7, PSMB1, PSMB3, PSMB4, PSMB6, PSMB7, PSMB8, PSMC1, PSMC2, PSMC3, PSMC4, PSMC5, PSMC6
20. PSMD1, PSMD10, PSMD11, PSMD12, PSMD13, PSMD14, PSMD2, PSMD3, PSMD5, PSMD6, PSMD8, PSMD9, PSME1, PSME2, PSME3, PSME4, PSMF1, PSMG2, PSMG3, PSMG4, PSPC1, PSTPIP2, PTBP3, PTCD3, PTCH1, PTDSS1, PTER, PTGDR2, PTGDS, PTGES2, PTGES3, PTGFRN, PTGR1, PTGS1, PTGS2, PTHLH, PTK2, PTK7, PTMA, PTMS, PTN, PTP4A1, PTP4A2, PTPA, PTPMT1, PTPN11, PTPN12, PTPN14, PTPN2, PTPN23
21. PTPN6, PTPRA, PTPRB, PTPRC, PTPRD, PTPRE, PTPRF, PTPRG, PTPRH, PTPRJ, PTPRK, PTPRM, PTPRS, PTPRU, PTPRZ1, PTRH2, PTRHD1, PTTG1IP, PTX3, PUDP, PUF60, PUM1, PUM3, PURA, PURB, PUS3, PUS7, PVALB, PXDN, PXDNL, PXK, PXN, PYCARD, PYCR1, PYCR2, PYGB, PYGL, PYGM, QARS1, QNG1, QPCT, QPRT, QSOX1, QSOX2, QTRT1, QTRT2, RAB11A, RAB11B, RAB11FIP1, RAB11FIP5
22. RAB12, RAB13, RAB14, RAB18, RAB1B, RAB21, RAB22A, RAB23, RAB25, RAB27A, RAB27B, RAB2A, RAB2B, RAB34, RAB35, RAB36, RAB38, RAB39A, RAB3A, RAB3B, RAB3D, RAB3GAP1, RAB3GAP2, RAB43, RAB4B, RAB5A, RAB5B, RAB5C, RAB6A, RAB6C, RAB7A, RAB7B, RAB8A, RAB8B, RABAC1, RABGAP1, RABGEF1, RABGGTB, RAC1, RAC3, RACGAP1, RAD23A, RAD23B, RAD50, RAD54B, RADIL, RAE1, RAI14, RALA, RALB
23. RALY, RAN, RANBP1, RANBP10, RANBP2, RANBP6, RANGRF, RAP1A, RAP1B, RAP2A, RAP2B, RAP2C, RAPH1, RARRES2, RARS1, RASA1, RASA2, RASA3, RASAL3, RB1, RBBP4, RBBP7, RBM12B, RBM15, RBM25, RBM26, RBM27, RBM28, RBM3, RBM39, RBM4, RBM42, RBM8A, RBMX, RBMXL2, RBP1, RBX1, RCL1, RCN1, RCN2, RCOR1, RCOR3, RDH10, RDH11, RDH13, RDX, RECK, RECQL, REEP5, REEP6
24. REG4, RELL1, RELN, RELT, RENBP, REP15, REPIN1, RER1, RETREG3, RETSAT, REXO2, RFC2, RFC3, RFC4, RFC5, RFTN1, RFTN2, RGN, RGS10, RGS17, RGS20, RGS4, RHAG, RHBDD2, RHBDF1, RHBDF2, RHEB, RHOA, RHOB, RHOBTB3, RHOC, RHOD, RHOF, RHOG, RHOH, RHOQ, RHOV, RHOXF2, RHPN2, RIC8A, RICTOR, RIDA, RIMOC1, RIN1, RIOK1, RIOK2, RIOX2, RIPOR1, RIT1, RLBP1
25. RMDN3, RMI2, RMND1, RNASE4, RNASEH2A, RNASEH2B, RNASEH2C, RNASET2, RNF11, RNF13, RNF130, RNF149, RNF20, RNF213, RNF40, RNF7, RNH1, RNMT, RNPEP, RNPS1, RO60, ROBO1, ROBO2, ROCK1, ROR1, ROR2, ROS1, RP2, RPA1, RPA2, RPAP1, RPE, RPF2, RPIA, RPL10, RPL10A, RPL11, RPL12, RPL13, RPL13A, RPL15, RPL17, RPL18, RPL21, RPL22, RPL22L1, RPL23, RPL23A, RPL24, RPL26
26. RPL26L1, RPL27A, RPL28, RPL29, RPL3, RPL30, RPL31, RPL32, RPL34, RPL35, RPL35A, RPL36, RPL36A, RPL36AL, RPL37A, RPL38, RPL5, RPL6, RPL7, RPL7L1, RPL9P8, RPLP0, RPLP0P6, RPLP1, RPLP2, RPN1, RPP30, RPRD1B, RPS10, RPS11, RPS12, RPS13, RPS14, RPS15, RPS15A, RPS16, RPS17, RPS18, RPS19, RPS2, RPS20, RPS21, RPS23, RPS25, RPS27A, RPS27L, RPS29, RPS3, RPS3A, RPS4X
27. RPS4Y1, RPS6, RPS6KA1, RPS6KA3, RPS6KA5, RPS6KB1, RPS7, RPS8, RPS9, RPSA, RRAD, RRAGA, RRAS, RRAS2, RRBP1, RRM2B, RRN3, RRP1, RRP15, RRP1B, RRP8, RRP9, RSF1, RSL1D1, RSL24D1, RSPH6A, RSPRY1, RSU1, RTCA, RTCB, RTF2, RTN1, RTN3, RTN4, RTN4RL2, RTRAF, RUFY1, RUFY3, RUNX1, RUSC1, RUVBL1, RUVBL2, S100A1, S100A10, S100A11, S100A12, S100A13, S100A14, S100A16, S100A4
28. S100A6, S100A7, S100A8, S100A9, S100P, S1PR1, S1PR2, SAA1, SAA2, SACM1L, SAE1, SAFB2, SAMD5, SAMD9L, SAMHD1, SAMM50, SAP18, SAR1A, SAR1B, SARS1, SARS2, SART3, SASH3, SBF1, SBNO1, SBSN, SBSPON, SCAF4, SCAI, SCAMP1, SCAMP2, SCAMP3, SCAMP4, SCARB1, SCARB2, SCCPDH, SCD, SCG2, SCG5, SCIN, SCLY, SCO1, SCPEP1, SCRIB, SCRN1, SCYL1, SCYL2, SCYL3, SDC1, SDC2
29. SDC3, SDC4, SDCBP, SDCBP2, SDF2, SDF2L1, SDF4, SDHA, SDHAF2, SDHB, SDSL, SEC13, SEC14L1, SEC14L2, SEC16A, SEC22A, SEC22B, SEC23A, SEC23B, SEC23IP, SEC24A, SEC24B, SEC24C, SEC24D, SEC61A1, SEC61B, SEC61G, SECTM1, SEH1L, SELENOI, SELENOO, SELPLG, SEMA3A, SEMA3B, SEMA3C, SEMA3D, SEMA4A, SEMA4C, SEMA4D, SEMA5A, SEPHS1, SEPTIN1, SEPTIN11, SEPTIN2, SEPTIN4, SEPTIN6, SEPTIN7, SEPTIN8, SEPTIN9, SERAC1
30. SERBP1, SERINC2, SERINC5, SERPINA1, SERPINA3, SERPINA6, SERPINB1, SERPINB12, SERPINB2, SERPINB3, SERPINB4, SERPINB5, SERPINB6, SERPINB8, SERPINB9, SERPINC1, SERPIND1, SERPINE1, SERPINE2, SERPINF1, SERPINH1, SESTD1, SET, SETBP1, SETX, SF1, SF3A1, SF3A2, SF3A3, SF3B1, SF3B2, SF3B4, SF3B5, SFN, SFPQ, SFRP1, SFRP4, SFT2D2, SFXN1, SFXN2, SFXN3, SGCB, SGCE, SGPL1, SGSH, SGTA, SGTB, SH2D2A, SH3BGRL, SH3BGRL3
31. SH3BP4, SH3GL1, SH3GLB1, SHB, SHC1, SHCBP1, SHISA2, SHISA4, SHMT2, SHOC2, SHPK, SHROOM2, SI, SIAE, SIGIRR, SIGLEC1, SIGMAR1, SIL1, SIM2, SIN3A, SIPA1, SIRPA, SIT1, SKIC2, SKIC3, SKIL, SKP1, SLC11A2, SLC12A1, SLC12A2, SLC12A4, SLC12A7, SLC12A9, SLC15A1, SLC15A4, SLC15A5, SLC16A1, SLC16A10, SLC16A2, SLC16A3, SLC16A4, SLC16A6, SLC16A7, SLC19A1, SLC19A2, SLC1A1, SLC1A4, SLC1A5, SLC1A6, SLC20A1
32. SLC20A2, SLC22A13, SLC22A23, SLC22A5, SLC23A2, SLC25A1, SLC25A10, SLC25A11, SLC25A12, SLC25A13, SLC25A22, SLC25A24, SLC25A3, SLC25A37, SLC25A4, SLC25A40, SLC25A5, SLC25A6, SLC26A6, SLC27A3, SLC29A1, SLC2A1, SLC2A12, SLC2A3, SLC2A5, SLC2A6, SLC30A1, SLC30A7, SLC31A1, SLC33A1, SLC35B2, SLC35E1, SLC35F2, SLC35F5, SLC35F6, SLC37A2, SLC38A1, SLC38A3, SLC38A4, SLC38A5, SLC38A9, SLC39A1, SLC39A10, SLC39A11, SLC39A14, SLC39A3, SLC39A4, SLC39A6, SLC39A7, SLC3A2
33. SLC43A1, SLC43A2, SLC43A3, SLC44A1, SLC44A4, SLC45A2, SLC46A1, SLC49A4, SLC4A11, SLC4A1AP, SLC4A2, SLC4A8, SLC52A2, SLC52A3, SLC5A1, SLC5A6, SLC67A1, SLC6A14, SLC6A8, SLC6A9, SLC7A1, SLC7A11, SLC7A2, SLC7A3, SLC7A4, SLC7A5, SLC7A6, SLC8A1, SLC9A1, SLC9A6, SLCO3A1, SLCO4A1, SLFN12, SLFN13, SLFN5, SLIRP, SLIT1, SLIT2, SLIT3, SLITRK4, SLK, SMAD3, SMAD5, SMAGP, SMAP, SMAP1, SMARCA2, SMARCA4, SMARCAD1, SMARCB1
34. SMARCC1, SMARCD1, SMARCD2, SMARCD3, SMARCE1, SMC1A, SMC2, SMC3, SMC4, SMCHD1, SMG1, SMG8, SMG9, SMIM10, SMIM2, SMIM5, SMN1, SMPDL3B, SMS, SMU1, SNAP23, SNAP25, SNAPIN, SNCA, SNCG, SND1, SNED1, SNF8, SNRNP70, SNRPA, SNRPA1, SNRPB, SNRPC, SNRPD1, SNRPD2, SNRPD3, SNRPE, SNRPF, SNRPG, SNTB1, SNTB2, SNU13, SNUPN, SNW1, SNX1, SNX12, SNX18, SNX2, SNX24, SNX27
35. SNX33, SNX4, SNX5, SNX6, SNX8, SNX9, SOAT1, SOD1, SOD2, SOD3, SON, SORD, SORL1, SORT1, SOSTDC1, SPA17, SPAG9, SPANXB1, SPANXC, SPARC, SPAST, SPATS2L, SPC24, SPC25, SPCS2, SPCS3, SPEF2, SPG21, SPIN3, SPIN4, SPINT2, SPMIP10, SPN, SPNS1, SPO11, SPOCK1, SPOCK2, SPON2, SPP1, SPP2, SPPL2A, SPR, SPRED1, SPRY2, SPRY4, SPRYD4, SPRYD7, SPTA1, SPTAN1, SPTB
36. SPTBN1, SPTBN4, SPTLC1, SPTLC2, SQOR, SQSTM1, SRA1, SRC, SREK1, SRGAP2, SRGN, SRI, SRM, SRP14, SRP19, SRP54, SRP68, SRP9, SRPK1, SRPRB, SRPX, SRPX2, SRR, SRRM1, SRRM2, SRRM5, SRRT, SRSF1, SRSF10, SRSF11, SRSF2, SRSF3, SRSF4, SRSF6, SRSF7, SRSF9, SSB, SSBP1, SSH2, SSR3, SSR4, SSRP1, ST13, ST14, ST3GAL4, ST6GAL1, STAC3, STAG2, STAM, STAM2
37. STAMBP, STAMBPL1, STARD10, STARD3NL, STAT1, STAT2, STAT3, STAT5A, STAT5B, STAU1, STC1, STC2, STEAP2, STEAP4, STING1, STIP1, STK10, STK16, STK24, STK25, STK26, STK3, STK38, STK38L, STK39, STK4, STOM, STOML2, STRA6, STRAP, STT3A, STT3B, STX10, STX12, STX16, STX1A, STX2, STX3, STX4, STX5, STX7, STX8, STXBP1, STXBP2, STXBP3, SUCLA2, SUCLG1, SUCLG2, SUDS3, SULF1
38. SULF2, SULT1A1, SULT1A4, SULT1B1, SULT1C2, SULT1E1, SULT2B1, SUMF2, SUMO1, SUMO3, SUPT4H1, SURF1, SURF4, SUSD1, SUSD2, SUSD3, SV2A, SVEP1, SVIL, SWAP70, SYAP1, SYF2, SYK, SYMPK, SYNCRIP, SYNE2, SYNGR1, SYNGR2, SYNPO, SYP, SYPL1, SYS1, SYT1, SYT7, SYTL5, SYVN1, TACSTD2, TAF10, TAF15, TAF1C, TAF9B, TAGLN, TAGLN2, TAGLN3, TALDO1, TAMM41, TANC1, TAOK1, TAOK3, TAP1
39. TAPBP, TARDBP, TARS1, TAS1R1, TASOR2, TATDN1, TAX1BP1, TAX1BP3, TBATA, TBC1D10A, TBC1D10B, TBC1D2, TBC1D24, TBC1D4, TBC1D9B, TBCA, TBCB, TBCE, TBK1, TBL1XR1, TBL2, TBRG4, TBX6, TBXAS1, TCEA1, TCIRG1, TCOF1, TCP1, TECR, TENM1, TENM3, TENM4, TEP1, TERF2IP, TES, TESC, TEX10, TFAM, TFAP4, TFB2M, TFCP2, TFEB, TFG, TFPI, TFPI2, TFRC, TGFA, TGFB1, TGFB2, TGFB3
40. TGFBI, TGFBR1, TGFBR3, TGFBRAP1, TGM2, TGM3, TGM5, TGM6, TGOLN2, THADA, THBD, THBS2, THBS3, THBS4, THEM6, THG1L, THOC1, THOC2, THOC6, THOC7, THOP1, THRAP3, THSD4, THUMPD2, THUMPD3, THY1, THYN1, TIAL1, TIFA, TIGAR, TIMM13, TIMM23, TIMM44, TIMM50, TIMM8A, TIMM8B, TIMM9, TIMP1, TIMP2, TIMP3, TINAGL1, TIPRL, TJP1, TJP2, TJP3, TKFC, TKT, TLE3, TLE4, TLN1
41. TLN2, TLNRD1, TLR2, TM4SF1, TM4SF20, TM7SF3, TM9SF2, TM9SF3, TM9SF4, TMA16, TMBIM1, TMC4, TMC5, TMC6, TMC7, TMC8, TMCC1, TMCO1, TMED1, TMED10, TMED2, TMED3, TMED4, TMED5, TMED9, TMEM100, TMEM106B, TMEM109, TMEM11, TMEM119, TMEM120A, TMEM127, TMEM138, TMEM147, TMEM14C, TMEM165, TMEM167A, TMEM168, TMEM179B, TMEM200A, TMEM205, TMEM209, TMEM214, TMEM237, TMEM238, TMEM243, TMEM245, TMEM256, TMEM258, TMEM30A
42. TMEM30B, TMEM33, TMEM38A, TMEM41B, TMEM43, TMEM47, TMEM50A, TMEM50B, TMEM51, TMEM54, TMEM59, TMEM63A, TMEM63B, TMEM65, TMEM68, TMEM70, TMEM87A, TMEM9, TMEM97, TMEM9B, TMF1, TMIGD2, TMOD3, TMPO, TMPRSS7, TMSB10, TMT1A, TMT1B, TMX2, TMX3, TNFAIP6, TNFAIP8, TNFAIP8L1, TNFRSF10A, TNFRSF10B, TNFRSF10D, TNFRSF12A, TNFRSF17, TNFRSF1A, TNFRSF21, TNFRSF6B, TNFSF10, TNIP1, TNKS1BP1, TNNC1, TNNT3, TNPO1, TNPO2, TNS3, TOE1
43. TOGARAM2, TOLLIP, TOM1, TOM1L1, TOM1L2, TOMM20, TOMM22, TOMM34, TOMM40, TOMM6, TOMM7, TOP1, TOP1MT, TOP2A, TOP3A, TOR1A, TOR1AIP2, TOR1B, TOR2A, TOR3A, TOR4A, TP53I3, TPBG, TPD52, TPD52L2, TPH2, TPI1, TPK1, TPM1, TPM2, TPM3, TPM4, TPMT, TPP1, TPP2, TPPP, TPPP3, TPR, TPRA1, TPRKB, TPRN, TPST1, TPT1, TRA2A, TRA2B, TRABD, TRABD2A, TRADD, TRAF2, TRAM1
44. TRAP1, TRAPPC1, TRAPPC11, TRAPPC2, TRAPPC2L, TRAPPC3, TRAPPC4, TRAPPC5, TRAPPC6B, TRAPPC8, TRAT1, TRHDE, TRIB1, TRIL, TRIM16, TRIM21, TRIM22, TRIM23, TRIM25, TRIM28, TRIM3, TRIM32, TRIM33, TRIM47, TRIM72, TRIM75, TRIO, TRIOBP, TRIP10, TRIP13, TRIP6, TRMT1, TRMT112, TRMT1L, TRMT6, TRMT61A, TROAP, TRPM4, TRPT1, TRPV2, TRPV4, TRRAP, TSBP1, TSC22D1, TSG101, TSGA10, TSN, TSNAX, TSPAN1, TSPAN10
45. TSPAN11, TSPAN13, TSPAN15, TSPAN3, TSPAN32, TSPAN5, TSPAN6, TSPAN7, TSPAN8, TSPO, TSR1, TST, TSTD1, TTC1, TTC27, TTC29, TTC33, TTC38, TTC41P, TTC5, TTC7A, TTC9, TTI1, TTK, TTL, TTLL12, TTLL4, TTN, TTYH1, TTYH2, TTYH3, TUBA1A, TUBA1B, TUBA1C, TUBA3E, TUBA4A, TUBB, TUBB2A, TUBB2B, TUBB3, TUBB4A, TUBB4B, TUBB6, TUBB8, TUBG1, TUBGCP2, TUBGCP3, TUFM, TUSC2, TWF1
46. TWF2, TXN, TXNDC12, TXNDC17, TXNDC5, TXNIP, TXNL1, TXNL4B, TXNRD1, TYK2, TYMP, TYMS, TYRO3, TYROBP, U2AF1L4, U2AF2, U2SURP, UACA, UAP1, UAP1L1, UBA2, UBA3, UBA5, UBA52, UBA6, UBA7, UBAC1, UBAC2, UBAP2, UBAP2L, UBASH3A, UBASH3B, UBB, UBE2A, UBE2C, UBE2D1, UBE2D3, UBE2G1, UBE2G2, UBE2I, UBE2K, UBE2L3, UBE2M, UBE2N, UBE2O, UBE2R2, UBE2T, UBE2V2, UBE3A, UBE3C
47. UBE4A, UBE4B, UBL4A, UBL5, UBL7, UBQLN2, UBR1, UBR2, UBR4, UBTD1, UBTD2, UBTF, UBXN1, UBXN4, UBXN6, UBXN7, UCHL1, UCHL3, UCHL5, UCK2, UEVLD, UFC1, UFD1, UFL1, UFM1, UGCG, UGDH, UGGT1, UGP2, UGT1A6, UHRF1, ULBP2, ULBP3, ULK3, UMPS, UNC119B, UNC13D, UNC45A, UNC5A, UNC5CL, UNC80, UNC93B1, UPF1, UPF2, UPK1B, UPK3BL1, UQCC1, UQCR10, UQCR11, UQCRB
48. UQCRC1, UQCRC2, UQCRFS1, UQCRH, UQCRQ, URB1, URB2, UROC1, UROD, USH1C, USO1, USP10, USP14, USP15, USP19, USP24, USP34, USP39, USP5, USP7, USP9X, UTP15, UTP18, UTP20, UTP23, UTP3, UTP4, UTRN, UTS2B, UVRAG, UXS1, UXT, VAC14, VAMP2, VAMP3, VAMP4, VAMP5, VAMP8, VANGL1, VAPA, VAPB, VARS1, VASH1, VASN, VAT1, VAV1, VAV2, VBP1, VCAM1, VCAN
49. VCL, VCP, VDAC1, VDAC2, VDAC3, VGF, VIL1, VILL, VIM, VKORC1, VKORC1L1, VLDLR, VMA21, VMP1, VPS13A, VPS13C, VPS16, VPS18, VPS25, VPS26A, VPS26B, VPS29, VPS33A, VPS35, VPS36, VPS37B, VPS37C, VPS37D, VPS41, VPS45, VPS4A, VPS4B, VPS51, VPS52, VPS53, VPS9D1, VRK1, VSNL1, VTA1, VTI1A, VTI1B, VTN, VWA1, VWA2, VWF, WARS1, WASF2, WASHC4, WASHC5, WASL
50. WBP1L, WBP2, WDFY1, WDFY3, WDHD1, WDR1, WDR11, WDR12, WDR18, WDR20, WDR26, WDR4, WDR43, WDR45, WDR45B, WDR48, WDR6, WDR7, WDR74, WDR75, WDR77, WDR81, WDR82, WDR91, WEE1, WFDC1, WFS1, WNK1, WNT16, WNT5A, WNT5B, WNT6, WWP1, WWP2, XAB2, XAGE1B, XDH, XIRP2, XPNPEP3, XPO5, XPO6, XPO7, XPOT, XPR1, XRCC5, XRCC6, XRN2, YARS1, YARS2, YBX1
51. YBX3, YES1, YIF1A, YIF1B, YIPF4, YIPF5, YIPF6, YKT6, YOD1, YPEL5, YRDC, YTHDC2, YTHDF1, YTHDF2, YWHAB, YWHAE, YWHAG, YWHAH, YWHAZ, ZAP70, ZBED6, ZC3H15, ZC3H18, ZCCHC3, ZCCHC8, ZDHHC14, ZDHHC20, ZFAND1, ZFAND4, ZFP36L1, ZFPL1, ZFR, ZFYVE16, ZG16B, ZGRF1, ZNF169, ZNF185, ZNF19, ZNF207, ZNF214, ZNF225, ZNF326, ZNF407, ZNF480, ZNF512, ZNF622, ZNF625, ZNF687, ZNRF2, ZPR1
52. ZRANB1, ZRANB3, ZSCAN26, ZW10, ZWILCH, ZYX, ZZEF1